MNXR185597: reaction in the MetaNetX namespace

Reaction: 7beta-hydroxy-ent-sandaracopimaradiene (MNXM147881) + Flavin (MNXM729101) + H2O (WATER) = Reduced flavin (MNXM728242) + O2 (MNXM735438) + ent-sandaracopimara-8(14),15-diene (MNXM736447)
Not balanced or not checked.
Compounds:
- 7beta-hydroxy-ent-sandaracopimaradiene (MNXM147881; metacycM:CPD-16627), C20H32O, charge 0, SMILES C=C[C@@]1(C)C=C2[C@@H](CC1)[C@]1(C)CCCC(C)(C)[C@H]1C[C@@H]2O
- Flavin (MNXM729101; seedM:cpd11630), C12H9N4O2*, charge 0, SMILES [*]N1C2=CC(C)=C(C)C=C2N=C2C(=O)NC(=O)N=C21
- H2O (WATER; mnx:WATER), H2O, charge 0, SMILES [H]O[H]
- Reduced flavin (MNXM728242; seedM:cpd21035), C12H11N4O2*, charge 0, SMILES [*]N1C2=CC(C)=C(C)C=C2NC2C(=O)NC(=O)N=C21
- O2 (MNXM735438; chebi:15379), O2, charge 0, SMILES O=O
- ent-sandaracopimara-8(14),15-diene (MNXM736447; chebi:50061), C20H32, charge 0, SMILES C=C[C@@]1(C)C=C2CC[C@@H]3C(C)(C)CCC[C@@]3(C)[C@@H]2CC1

The same reaction in each source database:
- ModelSEED rxn44211: O2 + (+)-Sandaracopimaradiene + Reduced flavin = H2O + H+ + Flavin + 7beta-hydroxy-ent-sandaracopimaradiene
